Purine Nucleotides De Novo Biosynthesis 2 (SMP0002047, PW002033)

Organism: Escherichia coli
Category: Metabolite Pathway / Metabolic

Summary:
The biosynthesis of purine nucleotides is a complex process that begins with a phosphoribosyl pyrophosphate. This compound interacts with water and L-glutamine through a amidophosphoribosyl transferase resulting in a pyrophosphate, L-glutamic acid and a 5-phosphoribosylamine. The latter compound proceeds to interact with a glycine through an ATP driven phosphoribosylamine-glycine ligase resulting in the addition of glycine to the compound. This reaction releases an ADP, a phosphate, a hydrogen ion and a N1-(5-phospho-β-D-ribosyl)glycinamide. The latter compound interacts with formic acid, through an ATP driven phosphoribosylglycinamide formyltransferase 2 resulting in a phosphate, an ADP, a hydrogen ion and a 5-phosphoribosyl-N-formylglycinamide. The latter compound interacts with L-glutamine, and water through an ATP-driven phosphoribosylformylglycinamide synthetase resulting in a release of a phosphate, an ADP, a hydrogen ion, a L-glutamic acid and a 2-(formamido)-N1-(5-phospho-D-ribosyl)acetamidine. The latter compound interacts with an ATP driven phosphoribosylformylglycinamide cyclo-ligase resulting in a release of ADP, a phosphate, a hydrogen ion and a 5-aminoimidazole ribonucleotide. The latter compound interacts with a hydrogen carbonate through an ATP driven N5-carboxyaminoimidazole ribonucleotide synthetase resulting in a release of a phosphate, an ADP, a hydrogen ion and a N5-carboxyaminoimidazole ribonucleotide.The latter compound then interacts with a N5-carboxyaminoimidazole ribonucleotide mutase resulting in a 5-amino-1-(5-phospho-D-ribosyl)imidazole-4-carboxylate. This compound interacts with an L-aspartic acid through an ATP driven phosphoribosylaminoimidazole-succinocarboxamide synthase resulting in a phosphate, an ADP, a hydrogen ion and a SAICAR. SAICAR interacts with an adenylosuccinate lyase resulting in a fumaric acid and an AICAR. AICAR interacts with a formyltetrahydrofolate through a AICAR transformylase / IMP cyclohydrolase resulting in a release of a tetrahydropterol mono-l-glutamate and a FAICAR. The latter compound, FAICAR, interacts in a reversible reaction through a AICAR transformylase / IMP cyclohydrolase resulting in a release of water and Inosinic acid. Inosinic acid can be metabolized to produce dGTP and dATP three different methods each. dGTP: Inosinic acid, water and NAD are processed by IMP dehydrogenase resulting in a release of NADH, a hydrogen ion and Xanthylic acid. Xanthylic acid interacts with L-glutamine, and water through an ATP driven GMP synthetase resulting in pyrophosphate, AMP, L-glutamic acid, a hydrogen ion and Guanosine monophosphate. The latter compound is the phosphorylated by reacting with an ATP driven guanylate kinase resulting in a release of ADP and a Gaunosine diphosphate. Guanosine diphosphate can be metabolized in three different ways: 1.-Guanosine diphosphate is phosphorylated by an ATP-driven nucleoside diphosphate kinase resulting in an ADP and a Guanosine triphosphate. This compound interacts with a reduced flavodoxin protein through a ribonucleoside-triphosphate reductase resulting in a oxidized flavodoxin a water moleculer and a dGTP 2.-Guanosine diphosphate interacts with a reduced NrdH glutaredoxin-like proteins through a ribonucleoside-diphosphate reductase 2 resulting in the release of an oxidized NrdH glutaredoxin-like protein, a water molecule and a dGDP. The dGDP is then phosphorylated by interacting with an ATP-driven nucleoside diphosphate kinase resulting in an ADP and dGTP. 3.-Guanosine diphosphate interacts with a reduced thioredoxin ribonucleoside diphosphate reductase 1 resulting in a release of a water molecule, an oxidized thioredoxin and a dGDP. The dGDP is then phosphorylated by interacting with an ATP-driven nucleoside diphosphate kinase resulting in an ADP and dGTP. dATP: Inosinic acid interacts with L-aspartic acid through an GTP driven adenylosuccinate synthase results in the release of GDP, a hydrogen ion, a phosphate and N(6)-(1,2-dicarboxyethyl)AMP. The latter compound is then cleaved by a adenylosuccinate lyase resulting in a fumaric acid and an Adenosine monophosphate. This compound is then phosphorylated by an adenylate kinase resulting in the release of ATP and an adenosine diphosphate. Adenosine diphosphate can be metabolized in three different ways: 1.-Adenosine diphosphate is involved in a reversible reaction by interacting with a hydrogen ion and a phosphate through a ATP synthase / thiamin triphosphate synthase resulting in a hydrogen ion, a water molecule and an Adenosine triphosphate. The adenosine triphosphate interacts with a reduced flavodoxin through a ribonucleoside-triphosphate reductase resulting in an oxidized flavodoxin, a water molecule and a dATP 2.- Adenosine diphosphate interacts with an reduced thioredoxin through a ribonucleoside diphosphate reductase 1 resulting in a release of a water molecule, a oxidized thioredoxin and a dADP. The dADP is then phosphorylated by a nucleoside diphosphate kinase resulting in the release of ADP and a dATP 3.- Adenosine diphosphate interacts with an reduced NrdH glutaredoxin-like protein through a ribonucleoside diphosphate reductase 2 resulting in a release of a water molecule, a oxidized glutaredoxin-like protein and a dADP. The dADP is then phosphorylated by a nucleoside diphosphate kinase resulting in the release of ADP and a dATP

Proteins:
Adenylate kinase (adk, P69441); Ribonucleoside-diphosphate reductase 2 subunit beta (nrdF, P37146); ATP synthase subunit c (atpE, P68699); Phosphoribosylamine--glycine ligase (purD, P15640); Bifunctional purine biosynthesis protein purH (purH, P15639); Inosine-5'-monophosphate dehydrogenase (guaB, P0ADG7); Phosphoribosylformylglycinamidine synthase (purL, P15254); Cob(I)yrinic acid a,c-diamide adenosyltransferase (btuR, P0A9H5); Anaerobic ribonucleoside-triphosphate reductase (nrdD, P28903); Nucleoside diphosphate kinase (ndk, P0A763); ATP synthase subunit b (atpF, P0ABA0); ATP synthase subunit a (atpB, P0AB98); Adenylosuccinate lyase (purB, P0AB89); Phosphoribosylaminoimidazole carboxylase catalytic subunit (purE, P0AG18); Amidophosphoribosyltransferase (purF, P0AG16); Adenylosuccinate synthetase (purA, P0A7D4); ATP synthase subunit beta (atpD, P0ABB4); ATP synthase subunit alpha (atpA, P0ABB0); ATP synthase gamma chain (atpG, P0ABA6); ATP synthase subunit delta (atpH, P0ABA4); Phosphoribosylaminoimidazole-succinocarboxamide synthase (purC, P0A7D7); Phosphoribosylformylglycinamidine cyclo-ligase (purM, P08178); Phosphoribosylaminoimidazole carboxylase ATPase subunit (purK, P09029); GMP synthase [glutamine-hydrolyzing] (guaA, P04079); ATP synthase epsilon chain (atpC, P0A6E6); Ribonucleoside-diphosphate reductase 1 subunit beta (nrdB, P69924); Ribonucleoside-diphosphate reductase 2 subunit alpha (nrdE, P39452); Phosphoribosylglycinamide formyltransferase 2 (purT, P33221); Guanylate kinase (gmk, P60546)

Metabolites:
10-Formyltetrahydrofolate; 2-(Formamido)-N1-(5-phospho-D-ribosyl)acetamidine; 5'-Phosphoribosyl-N-formylglycinamide; 5-Aminoimidazole ribonucleotide; 5-Phosphoribosyl-5-carboxyaminoimidazole; 5-Phosphoribosylamine; 5-amino-1-(5-phospho-D-ribosyl)imidazole-4-carboxylate; AICAR; Adenosine diphosphate; Adenosine monophosphate; Adenosine triphosphate; Adenosylcobalamin; Cobalamin; Coenzyme A; FAICAR; Formic acid; Fumaric acid; Glycine; Guanosine diphosphate; Guanosine monophosphate; Guanosine triphosphate; Hydrogen Ion; Hydrogen carbonate; Inosinic acid; Itaconic acid; Itaconyl-CoA; L-Aspartic acid; L-Glutamic acid; L-Glutamine; N(6)-(1,2-dicarboxyethyl)AMP; N1-(5-phospho-β-D-ribosyl)glycinamide; NAD; NADH; Phosphate; Phosphoribosyl pyrophosphate; Pyrophosphate; SAICAR; Triphosphate; Water; Xanthylic acid; a reduced NrdH glutaredoxin-like protein; a reduced flavodoxin; an oxidized NrdH glutaredoxin-like protein; an oxidized flavodoxin; dADP; dATP; dGDP; dGTP; oxidized thioredoxin; reduced thioredoxin; tetrahydropteroyl mono-L-glutamate

Reactions and transport:
1. Adenosine diphosphate + 4 Hydrogen Ion + Phosphate <=> Water + 4 Hydrogen Ion + Adenosine triphosphate; enzyme: ATP synthase / thiamin triphosphate synthase (atpE, atpG, atpA, atpF, atpH, atpD, atpC, atpB); EC 3.6.3.14
2. Guanosine diphosphate + Adenosine triphosphate => Adenosine diphosphate + Guanosine triphosphate; enzyme: nucleoside diphosphate kinase (ndk); EC 2.7.4.6
3. Adenosine monophosphate => Adenosine diphosphate + Adenosine triphosphate; enzyme: Adenylate kinase (adk); EC 2.7.4.3
4. Guanosine diphosphate + reduced thioredoxin => oxidized thioredoxin + Water + dGDP; enzyme: ribonucleoside diphosphate reductase 1 (nrdB, nrdD); EC 1.17.4.2
5. dGDP + Adenosine triphosphate => Adenosine diphosphate + dGTP; enzyme: nucleoside diphosphate kinase (ndk)
6. a reduced flavodoxin + Guanosine triphosphate => an oxidized flavodoxin + dGTP + Water; enzyme: ribonucleoside-triphosphate reductase (nrdD); EC 1.17.4.2
7. Adenosine diphosphate + a reduced NrdH glutaredoxin-like protein => Water + dADP + an oxidized NrdH glutaredoxin-like protein; enzyme: ribonucleoside-diphosphate reductase 2 (nrdF, nrdE)
8. dADP + Adenosine triphosphate => Adenosine diphosphate + dATP; enzyme: nucleoside diphosphate kinase (ndk); EC 2.7.4.6
9. Adenosine diphosphate + reduced thioredoxin <=> Water + oxidized thioredoxin + dADP; enzyme: ribonucleoside diphosphate reductase 1 (nrdB, nrdD)
10. a reduced flavodoxin + Adenosine triphosphate => an oxidized flavodoxin + Water + dATP; enzyme: ribonucleoside-triphosphate reductase (nrdD)
11. Guanosine diphosphate + a reduced NrdH glutaredoxin-like protein => Water + an oxidized NrdH glutaredoxin-like protein + dGDP; enzyme: ribonucleoside-diphosphate reductase 2 (nrdF, nrdE); EC 1.17.4.1
12. Cobalamin + Adenosine triphosphate => Triphosphate + Adenosylcobalamin; enzyme: Cob(I)yrinic acid a,c-diamide adenosyltransferase (btuR)
13. Coenzyme A + Itaconic acid + Adenosine triphosphate => Adenosine diphosphate + Itaconyl-CoA + Phosphate; enzyme: Succinyl-CoA ligase
14. Water + L-Glutamine + Phosphoribosyl pyrophosphate => L-Glutamic acid + 5-Phosphoribosylamine + Pyrophosphate; enzyme: amidophosphoribosyl transferase (purF); EC 2.4.2.14
15. 5-Phosphoribosylamine + Glycine + Adenosine triphosphate => Adenosine diphosphate + Hydrogen Ion + N1-(5-phospho-β-D-ribosyl)glycinamide + Phosphate; enzyme: Phosphoribosylamine--glycine ligase (purD); EC 6.3.4.13
16. N1-(5-phospho-β-D-ribosyl)glycinamide + Formic acid + Adenosine triphosphate => Adenosine diphosphate + Hydrogen Ion + Phosphate + 5'-Phosphoribosyl-N-formylglycinamide; enzyme: Phosphoribosylglycinamide formyltransferase 2 (purT); EC 2.1.2.-
17. Water + L-Glutamine + 5'-Phosphoribosyl-N-formylglycinamide + Adenosine triphosphate => 2-(Formamido)-N1-(5-phospho-D-ribosyl)acetamidine + Adenosine diphosphate + L-Glutamic acid + Hydrogen Ion + Phosphate; enzyme: Phosphoribosylformylglycinamidine synthase (purL); EC 6.3.5.3
18. 2-(Formamido)-N1-(5-phospho-D-ribosyl)acetamidine + Adenosine triphosphate => Adenosine diphosphate + Hydrogen Ion + 5-Aminoimidazole ribonucleotide + Phosphate; enzyme: phosphoribosylformylglycinamide cyclo-ligase (purM); EC 6.3.3.1
19. Hydrogen carbonate + 5-Aminoimidazole ribonucleotide + Adenosine triphosphate => Adenosine diphosphate + Hydrogen Ion + 5-Phosphoribosyl-5-carboxyaminoimidazole + Phosphate; enzyme: N5-carboxyaminoimidazole ribonucleotide synthetase (purK)
20. 5-Phosphoribosyl-5-carboxyaminoimidazole => 5-amino-1-(5-phospho-D-ribosyl)imidazole-4-carboxylate; enzyme: N5-carboxyaminoimidazole ribonucleotide mutase (purE)
21. L-Aspartic acid + 5-amino-1-(5-phospho-D-ribosyl)imidazole-4-carboxylate + Adenosine triphosphate => Adenosine diphosphate + Hydrogen Ion + SAICAR + Phosphate; enzyme: phosphoribosylaminoimidazole-succinocarboxamide synthase (purC); EC 6.3.2.6
22. SAICAR => AICAR + Fumaric acid; enzyme: adenylosuccinate lyase (purB); EC 4.3.2.2
23. AICAR + 10-Formyltetrahydrofolate => tetrahydropteroyl mono-L-glutamate + FAICAR; enzyme: Bifunctional purine biosynthesis protein purH (purH); EC 2.1.2.3
24. FAICAR <=> Water + Inosinic acid; enzyme: Bifunctional purine biosynthesis protein purH (purH); EC 2.1.2.3
25. L-Aspartic acid + Inosinic acid + Guanosine triphosphate => Guanosine diphosphate + 2 Hydrogen Ion + N(6)-(1,2-dicarboxyethyl)AMP + Phosphate; enzyme: adenylosuccinate synthase (purA)
26. N(6)-(1,2-dicarboxyethyl)AMP => Fumaric acid + Adenosine monophosphate; enzyme: adenylosuccinate lyase (purB)
27. Water + NAD + Inosinic acid => NADH + Hydrogen Ion + Xanthylic acid; enzyme: IMP dehydrogenase (guaB); EC 1.1.1.205
28. Water + Xanthylic acid + L-Glutamine + Adenosine triphosphate => L-Glutamic acid + 2 Hydrogen Ion + Adenosine monophosphate + Guanosine monophosphate + Pyrophosphate; enzyme: GMP synthetase (guaA); EC 6.3.5.2
29. Guanosine monophosphate + Adenosine triphosphate => Adenosine diphosphate + Guanosine diphosphate; enzyme: guanylate kinase (gmk); EC 2.7.4.8

Linked pathways:
PRPP Biosynthesis (SMP0000926) via Phosphoribosyl pyrophosphate; Folate Biosynthesis (SMP0000925) via Guanosine triphosphate

References:
PMID 2404765, PMID 6277938, PMID 3040734, PMID 7037784, PMID 2687276